Reaction: hexadecanoate (MNXM108) + 1,2-Diacyl-sn-glycerol (1,2-di-(11Z)-octadecenoyl, 18:1(11Z)/18:1(11Z)) (MNXM145577) = Triacylglycerol (18:1(11Z)/18:1(11Z)/16:0) (MNXM728752) + H2O (WATER)
Not balanced or not checked.
Compounds:
- hexadecanoate (MNXM108; chebi:7896), C16H31O2, charge -1, SMILES CCCCCCCCCCCCCCCC(=O)[O-]
- 1,2-Diacyl-sn-glycerol (1,2-di-(11Z)-octadecenoyl, 18:1(11Z)/18:1(11Z)) (MNXM145577; biggM:12dgr18111Z18111Z)
- Triacylglycerol (18:1(11Z)/18:1(11Z)/16:0) (MNXM728752; seedM:cpd30581)
- H2O (WATER; mnx:WATER), H2O, charge 0, SMILES [H]O[H]

The same reaction in each source database:
- ModelSEED: H2O + Triacylglycerol (18:1(11Z)/18:1(11Z)/16:0) = H+ + Palmitate + 1,2-Diacyl-sn-glycerol (1,2-di-(11Z)-octadecenoyl, 18:1(11Z)/18:1(11Z))

Names: triacylglycerol acylhydrolase (18:1(11Z)/18:1(11Z)/16:0); R_TAGAH18111Z18111Z160

Source identifiers: ModelSEED rxn35111
MetaNetX MNXR180846
